Med7 (MGI:MGI:1913463)
Organism: Mus musculus
Type: Gene Ontology causal activity model

Annotated activities:
- Med7 acts causally upstream of or within regulation of transcription by RNA polymerase II [sequence orthology: GO_REF:0000008]
- Med7 acts causally upstream of or within stem cell population maintenance (acts on population of epiblast cell) [mutant phenotype: PMID 20720539]
Other statements:
- Med7 (part of mediator complex) [direct assay: PMID 15340084]
- Med7 (part of transcription regulator complex) [sequence orthology: GO_REF:0000008]